Organism: Homo sapiens
Modification: phosphorylation

Substrates and sites (the sources may list a subunit or partner of the modifying enzyme):
ATF2: Thr69 [BEL-Large-Corpus, HPRD, KEA, NCI-PID, PhosphoNetworks, PhosphoSite, Reactome, SIGNOR, dbPTM, phosphoELM; PMID 12110590, 18669648, 18767875, 19413330, 19651622, 20068231, 7535770, 10777545, 12788955, 17081983, 7737129, 10085140, 10903740, 11566021, 15212693, 15304344, 17079470, 17258390, 19647037, 7737130, 7839144, 19690332, 9430721]; Thr71 [NCI-PID, PhosphoSite, RLIMS-P, Reactome; PMID 10085140, 10777545, 11566021, 15304344, 17079470, 17258390, 7535770, 7737130, 7839144, 9029150]
ATF7: Thr51 [PhosphoSite, dbPTM; PMID 17081983, 18669648, 18950637, 19413330, 19690332]
CCND3: Thr283 [PhosphoSite, RLIMS-P, phosphoELM; PMID 15326477]
CDC25B: Ser249 [PhosphoSite, phosphoELM]
E2F1: Ser403 [HPRD, PhosphoSite, phosphoELM]; Thr433 [HPRD, PhosphoSite, phosphoELM]
EEF2K: Ser396 [HPRD, KEA, PhosphoSite, phosphoELM; PMID 12171600, 14709557]
EGFR: Ser1039 [HPRD, PhosphoSite, phosphoELM]; Thr1041 [HPRD, PhosphoSite, phosphoELM]
EP300: Ser12 [PhosphoSite]
EWSR1: Thr79 [PhosphoSite, SIGNOR; PMID 19076070]
GYS1: Ser645 [HPRD, PhosphoSite, phosphoELM]; Ser653 [HPRD, PhosphoSite]; Thr721 [PhosphoSite, phosphoELM]; Ser727 [HPRD, PhosphoSite, phosphoELM]
HBP1: Ser402 [BEL-Large-Corpus, KEA, PhosphoNetworks, SIGNOR, phosphoELM; PMID 14612426]
HNF4A: Ser145 [KEA; PMID 16351573]; Ser167 [HPRD, KEA, PhosphoNetworks, PhosphoSite, phosphoELM; PMID 16351573]
HSF1: Ser303 [PhosphoSite]; Ser307 [PhosphoSite]; Ser326 [PhosphoSite]
KAT5: Thr106 [PhosphoSite]; Thr158 [PhosphoSite]
KRT8: Ser74 [SIGNOR; PMID 11788583]
[this protein]: Thr180 [RLIMS-P, SIGNOR; PMID 26976637]; Thr241 [PhosphoSite, RLIMS-P; PMID 26976637]; Ser243 [SIGNOR; PMID 26976637]; Ser261 [PhosphoSite, SIGNOR; PMID 26976637]
MAPKAPK5: Thr182 [HPRD, KEA, NCI-PID, PhosphoNetworks, PhosphoSite, SIGNOR, dbPTM, phosphoELM; PMID 18669648, 9628874, 19690332]
NR3C1: Ser226 [HPRD, PhosphoSite, phosphoELM]
PIAS2: Ser113 [SIGNOR; PMID 16713578]; Ser116 [SIGNOR; PMID 16713578]
PRKCE: Ser350 [HPRD, PhosphoSite]
RPS6KA5: Ser360 [Reactome, SIGNOR; PMID 9687510]; Thr581 [Reactome, SIGNOR; PMID 9687510]; Thr700 [SIGNOR; PMID 9687510]
RPTOR: Ser771 [PhosphoSite, SIGNOR; PMID 21757713]; Ser863 [HPRD, PhosphoSite, SIGNOR, phosphoELM; PMID 21757713]
SNX27: Ser51 [PhosphoSite]
SOD2: Thr79 [PhosphoSite]; Ser106 [PhosphoSite]
SREBF1: Ser63 [PhosphoSite]; Thr426 [PhosphoSite]
TCF3: Ser139 [Reactome, SIGNOR; PMID 15719023]
TP53BP1: Thr1609 [SIGNOR; PMID 24703952]
TWIST1: Ser68 [SIGNOR; PMID 21502402]
ZNHIT1: Thr103 [HPRD, KEA, PhosphoSite, SIGNOR, dbPTM; PMID 17380123]

Enzyme: MAPK11
Protein name: Mitogen-activated protein kinase 11